Increased, RDX dose leads to Reduced, GABA-A receptor activation
Key event relationship 1555, AOP-Wiki
Upstream event: Increased, RDX dose
Downstream event: Reduced, GABA-A receptor activation

Part of:
- presynaptic neuron 2 repression to epilepsy (AOP 231)